VMA8 (SGD:S000000777)
Organism: Saccharomyces cerevisiae S288C
Type: Gene Ontology causal activity model

Annotated activities:
- VMA8 acts in vacuolar acidification [mutant phenotype: PMID 29519938]
Other statements:
- VMA8 (contributes to proton-transporting ATPase activity, rotational mechanism) [mutant phenotype: PMID 10801866]
- VMA8 (located in fungal-type vacuole membrane) [high throughput direct assay: PMID 26928762]
- VMA8 (part of vacuolar proton-transporting V-type ATPase complex) [direct assay: PMID 10801866]